SUPT20H (Homo sapiens): relations recorded in Comparative Toxicogenomics Database

SUPT20H is affected by 2-methylcholine [PMID 21179406]; FR900359 [PMID 37730182]; N(alpha)-methyl-L-tryptophan [PMID 31054353]; Vincristine [PMID 23649840]; acrolein [PMID 32699268]; alpha-pinene [PMID 32699268]; benzo[a]pyrene [PMID 27901495]; benzo[a]pyrene diol epoxide I [PMID 19150397]; bisphenol A [PMID 31601247]; cadmium atom [PMID 35301059]; caffeine [PMID 35688186]; doxorubicin [PMID 29803840]; emodin [PMID 16045814]; methylmercury chloride [PMID 28001369]; ozone [PMID 32699268]; sunitinib [PMID 31533062]; trichostatin A [PMID 24935251]; volatile organic compound [PMID 32699268].